A compound

Properties
* Formula: C56H82O2
* Exact mass: 786.6315
* Mol weight: 787.25

Reactions
* Menaquinone-9 + Reduced acceptor <=> this compound + Acceptor (R11654, EC 1.3.99.38)
* this compound + 2 Reduced ferredoxin + Oxygen <=> omega-Hydroxy-beta-dihydromenaquinone-9 + 2 Oxidized ferredoxin + H2O (R12073, EC 1.14.15.27)

Classification
* Lipids > PR  Prenol lipids > PR02 Quinones and hydroquinones > PR0201 Ubiquinones

This compound is beta-Dihydromenaquinone-9.
KEGG compound C21527
Also called: MK-9(II-H2); 2-Methyl-3-[(2E,10E,14E,18E,22E,26E,30E,33E)-3,7,11,15,19,23,27,31,35-nonamethylhexatriaconta-2,10,14,18,22,26,30,33-octaen-1-yl]naphthalene-1,4-dione

Cross-references
* PubChem: 336445165
